COPA: innate immunity interactions
Curated in InnateDB. Organism: Homo sapiens.

RNF2 (RING1B) physically associates with COPA (physical association). anti bait coimmunoprecipitation, epithelial cell, prostate gland, PMID 24457600
SUZ12 physically associates with COPA (physical association). anti bait coimmunoprecipitation, epithelial cell, prostate gland, PMID 24457600